Lysine regulon
Lactobacillus plantarum WCFS1, RegPrecise 3

Biological process: Lysine biosynthesis
Effector: Lysine
Regulator family: RF00168
Regulog: Lysine - Lactobacillaceae
Regulator type: RNA regulatory element
Size: 1 genes in 1 operons
Method: comparative genomics reconstruction; positions are relative to the first gene's start codon

Regulated operons:
- lysP. Element: TCGAAAGAAGAGGAT... at -324 (score 108.4). Genes: lysP (lp_1008): Lysine-specific permease.
